Organism: Bacillus subtilis (strain 168)

Sub-pathway: chorismate from D-erythrose 4-phosphate and phosphoenolpyruvate
Step 1 of 7: Protein AroA(G), gene aroA (BSU29750), UniProt P39912, EC 2.5.1.54, 5.4.99.5
  D-erythrose 4-phosphate + phosphoenolpyruvate + H2O = 7-phospho-2-dehydro-3-deoxy-D-arabino-heptonate + phosphate [RHEA:14717]
  chorismate = prephenate [RHEA:13897]
  Location: Cytoplasm
Step 2 of 7: 3-dehydroquinate synthase, gene aroB (BSU22700), UniProt P31102, EC 4.2.3.4
  7-phospho-2-dehydro-3-deoxy-D-arabino-heptonate = 3-dehydroquinate + phosphate [RHEA:21968]
  Cofactors: NAD(+), Co(2+), Zn(2+)
  Location: Cytoplasm
  Evidence for the pathway: by sequence model
Step 3 of 7: 3-dehydroquinate dehydratase, gene aroD (BSU23080), UniProt P35146, EC 4.2.1.10
  3-dehydroquinate = 3-dehydroshikimate + H2O [RHEA:21096]
  Function: Involved in the third step of the chorismate pathway, which leads to the biosynthesis of aromatic amino acids. Catalyzes the cis-dehydration of 3-dehydroquinate (DHQ) and introduces the first double bond of the aromatic ring to yield 3-dehydroshikimate.
  Evidence for the pathway: by sequence model
Step 3 of 7: 3-dehydroquinate dehydratase, gene yqhS (BSU24470), UniProt P54517, EC 4.2.1.10
  3-dehydroquinate = 3-dehydroshikimate + H2O [RHEA:21096]
Step 4 of 7: Shikimate dehydrogenase (NADP(+)), gene aroE (BSU25660), UniProt P54374, EC 1.1.1.25
  shikimate + NADP(+) = 3-dehydroshikimate + NADPH + H(+) [RHEA:17737]
  Function: Involved in the biosynthesis of the chorismate, which leads to the biosynthesis of aromatic amino acids. Catalyzes the reversible NADPH linked reduction of 3-dehydroshikimate (DHSA) to yield shikimate (SA).
  Evidence for the pathway: by sequence model
Step 5 of 7: Shikimate kinase, gene aroK (BSU03150), UniProt P37944, EC 2.7.1.71
  shikimate + ATP = 3-phosphoshikimate + ADP + H(+) [RHEA:13121]
  Cofactors: Mg(2+)
  Location: Cytoplasm
  Evidence for the pathway: by sequence model
Step 6 of 7: 3-phosphoshikimate 1-carboxyvinyltransferase, gene aroA (BSU22600), UniProt P20691, EC 2.5.1.19
  3-phosphoshikimate + phosphoenolpyruvate => 5-O-(1-carboxyvinyl)-3-phosphoshikimate + phosphate [RHEA:21256]
  Location: Cytoplasm
  Function: Catalyzes the transfer of the enolpyruvyl moiety of phosphoenolpyruvate (PEP) to the 5-hydroxyl of shikimate-3-phosphate (S3P) to produce enolpyruvyl shikimate-3-phosphate and inorganic phosphate.
  Evidence for the pathway: by sequence model
Step 7 of 7: Chorismate synthase, gene aroC (BSU22710), UniProt P31104, EC 4.2.3.5
  5-O-(1-carboxyvinyl)-3-phosphoshikimate = chorismate + phosphate [RHEA:21020]
  Cofactors: FMNH2
  Function: Catalyzes the anti-1,4-elimination of the C-3 phosphate and the C-6 proR hydrogen from 5-enolpyruvylshikimate-3-phosphate (EPSP) to yield chorismate, which is the branch point compound that serves as the starting substrate for the three terminal pathways of aromatic amino acid biosynthesis. This reaction introduces a second double bond into the aromatic ring system.
  Evidence for the pathway: by sequence model

Pathway: chorismate biosynthesis (metabolic intermediate biosynthesis) in Bacillus subtilis (strain 168).
